Target: CBX4
Organism: Homo sapiens
Identifier: O00257
Protein name: E3 SUMO-protein ligase CBX4

Regulation collected from pathway and interaction resources:
KDM5B (Lysine-specific demethylase 5B) activates CBX4 [BioGRID, SIGNOR; PMID 23970103, 19336002]
MAPK14 (Mitogen-activated protein kinase 14) acts on CBX4 [PhosphoSite; PMID 17018294, 30317550]
CSNK1A1 (Casein kinase I isoform alpha) inhibits CBX4 [PhosphoSite, REACH, SIGNOR, Sparser; PMID 32111827]
HIPK2 (Homeodomain-interacting protein kinase 2) activates CBX4 [PhosphoSite, SIGNOR, Wang, iPTMnet, phosphoELM; PMID 17018294]
STUB1 (E3 ubiquitin-protein ligase CHIP) inhibits CBX4 [SIGNOR; PMID 32111827]
Signalling regulators without a cited paper, each acts on CBX4: MAPKAPK3 [PhosphoPoint]
Signalling regulators without a cited paper, each activates CBX4: MYB [Wang]
hsa-miR-136 targets the mRNA of CBX4 [miRTarBase; PMID 32503552]
hsa-miR-195-5p targets the mRNA of CBX4 [miRTarBase; PMID 25607636]
hsa-miR-21 targets the mRNA of CBX4 [miRTarBase; PMID 25327529]
Ubiquitination at Lys178 by STUB1 [SIGNOR; PMID 32111827]
Ubiquitination at Lys280 by STUB1 [SIGNOR; PMID 32111827]
Phosphorylation at Thr437 by CSNK1A1 [PhosphoSite, REACH, SIGNOR, Sparser; PMID 32111827]
Phosphorylation at Thr497 by MAPK14 [PhosphoSite]; HIPK2 [PhosphoSite, phosphoELM]
Binding partners, no direction known: BMI1 [HINT, IntAct, SPIKE; PMID 12829790, 17332741, 22078878, 26496610, 33961781, 34316702]; CBX8 [HINT, IntAct, SPIKE; PMID 17332741, 26496610]; CTBP1 [BioGRID, HINT, HPRD, IntAct, Lit-BM-17; PMID 12679040, 12829790, 20098713, 33961781, 9858600, 15592428, 11583618, 20361981, 26186194]; CTBP2 [HPRD, LMPID, Lit-BM-17, SPIKE; PMID 9858600, 16713569]; H3-3B [DIP, Lit-BM-17; PMID 18927235, 26496610]; RB1 [HPRD, SPIKE; PMID 11583618, 16189514]; RING1 [HINT, HPRD, Lit-BM-17, SPIKE; PMID 22078878, 26496610, 9199346, 9858531, 27705803, 16189514]; RNF2 [DIP, HINT, HPRD, InnateDB, IntAct, Lit-BM-17, SPIKE; PMID 18927235, 15563468, 26496610, 16169070, 24457600, 21282530, 27705803]; SATB1 [HINT, Lit-BM-17; PMID 18408014, 20351170]; SUMO1 [HINT, IntAct, LMPID; PMID 20098713, 33961781, 20176810]; SUV39H1 [HINT, Lit-BM-17; PMID 12101246, 22078878]; UBE2I [HPRD, SPIKE; PMID 12679040, 16713569]

Intercellular roles and location: intracellular